Action of monoclonal antibodies (mAb) in cancer therapy
The Current Landscape of Antibody-based Therapies in Solid Malignancies. Ashu Shah, et al. Theranostics. 2021;11(3):1493-1512. PMC7738893, F1

Mechanisms of action of monoclonal antibodies (mAb) in cancer therapy. Antibody-based therapeutic strategies (A-E) in solid tumors include both direct and indirect tumor cell killing. A) Antibodies acting by functional neutralization of receptor(s) on tumor cells. Antibody binding to overexpressed HER family receptors (HER1, HER2, HER3) on tumor cells, interfere with ligand binding or inhibit their homo- and hetero- dimerization with other HER family members and inhibit activation of downstream MAPK/ERK and PI3K/AKT signaling pathways that promote growth, migration, and proliferation of tumor cells. Antibodies against c- met receptor block STAT3/JNK and PI3K/AKT signaling and inhibit tumor cell transformation, survival, and proliferation. Recently developed class of agonistic antibodies to TNF superfamily death receptors DR4 and DR5 stimulate apoptosis through Bax/Bak and Caspase 9 pathway. B) Binding of antibodies to tumor vasculature receptors VEGFR1, VEGFR2, or their ligand VEGFA inhibits endothelial cell proliferation, migration, vascular permeability, and angiogenesis by interfering with PI3K/AKT, MAPK, and MEK/ERK signaling. C) Antibodies to immune checkpoint molecules, which include inhibitory (CTLA4) and co-inhibitory receptors (PD-1) present on immune cells or their ligands upregulated by tumor cells (PD-L1), reverse T cell exhaustion. Anti-PD-1 antibodies interfere with tyrosine phosphatase SHP2 recruitment and allow TCR (CD3) induced PI3K/AKT and MAPK signaling activation, cell survival, and proliferation. Anti-CTLA4 antibodies inhibit PP2A recruitment and CD3 dephosphorylation and activate PI3K/AKT, mTOR, NF-kB signaling pathways. D) Antibodies bound to tumor cells display antibody-dependent cell cytotoxic (ADCC) activity by engaging FcγR, present on the effector cells such as NK cells, neutrophils, and macrophages. This interaction induces ITAM phosphorylation and binding to tyrosine kinases ZAP-70 and SYK, which in turn activate PI3K and SOS. PIP3 generated through PI3K activation recruit BTK and PLCγ. RAS, BTK, and PLC activate downstream ERK, p38 and JNK signaling pathway along with calcium release from the endoplasmic reticulum (ER), which result in the release of cytokines and cytotoxic granules as IFNγ, perforin, and granzymes from NK cells and actin remodeling, which finally cause tumor cell apoptosis. Antibody bound tumor cells are recognized by neutrophils and macrophages and trigger oxidative burst and phagocytosis by neutrophils and macrophages, leading to lysosomal degradation of tumor cells. E) Antibody-drug conjugates (ADCs) possess specificity of mAb and cytotoxic potential of payload drug. ADCs bind to target antigen, get internalized, and undergo endocytic processing. Once in the cell, ADCs cleavage occurs, and the active cytotoxic drug is released into the cytoplasm where it inhibits microtubule polymerization and subsequently, tumor cell death. HER, human epidermal growth factor receptor; MAPK, mitogen- activated protein kinase; ERK, extracellular signal- regulated kinase; MEK, MAPK/Erk kinase 1/2; PI3K, phosphoinositide 3-kinase; SOS, son of sevenless homologue; STAT3, signal transducer and activator of transcription 3; JNK, c-JUN N- terminal kinase; DR4, death receptor 4; DR5, death receptor 5; Bax, Bcl-2-associated X protein; VEGFR1, vascular endothelial growth factor receptor-1; VEGFR2, vascular endothelial growth factor receptor-2; VEGFA, vascular endothelial growth factor A; FcγR; Fc gamma receptor; PIP3, phosphatidylinositol-3,4,5-trisphosphate; NK, natural killer; ITAM, immunoreceptor tyrosine- based activation motif; SYK, spleen tyrosine kinase; BTK, bruton's tyrosine kinase; PLCγ, phospholipase C gamma; RAS, rat sarcoma viral oncogene homolog; CTLA-4, cytotoxic T lymphocyte antigen 4; PD-1, program death-1; PD-L1, program death-1 ligand; SHP2, src homology phosphatase 2; TCR, t cell receptor; CD3, cluster of differentiation 3; mTOR, mammalian target of rapamycin; NF-kB, nuclear factor kappa-light-chain-enhancer of activated B cells.

Candidate Homo sapiens genes, from OCR of the figure and alias matching: VEGFA, APC, CDC42, FADD, CD86, ZAP70, SRC, CTLA4, STAT3, BAX, MTOR, SYK
Candidate Mus musculus genes, from OCR of the figure and alias matching: Vegfa, Apc, Cdc42, Fadd, Cd86, Zap70, Src, Ctla4, ras, Stat3, Bax, Mtor, Syk
